Enzyme: kaiC
Species: Thermosynechococcus vestitus
Database: iPTMnet
Note: the organism is that of the substrates

Substrates (phosphorylation sites) (1):
- kaiC: S431 (UniProt); T432 (UniProt); PMID 24112939
